Organism: Homo sapiens
Source: DisGeNet, disease

Members (8):
1. CAD, DHODH, HBB, HP, NPPB, TNF, UMPS, VCAM1

Category: Anemia, Sickle Cell